Enzyme: demethylrebeccamycin-D-glucose O-methyltransferase
EC 2.1.1.164
Class: Transferases > Transferring one-carbon groups > Methyltransferases
Systematic name: S-adenosyl-L-methionine:demethylrebeccamycin-D-glucose O-methyltransferase
Also called: RebM

## Reaction
- 4'-demethylrebeccamycin + S-adenosyl-L-methionine = rebeccamycin + S-adenosyl-L-homocysteine

## Reactions in KEGG
- 4'-O-Demethylrebeccamycin + S-Adenosyl-L-methionine <=> Rebeccamycin + S-Adenosyl-L-homocysteine (R09569)

## Substrates
- 4'-demethylrebeccamycin; S-adenosyl-L-methionine

## Products
- rebeccamycin; S-adenosyl-L-homocysteine

## Pathways
- Staurosporine biosynthesis (map00404)
- Metabolic pathways (map01100)
- Biosynthesis of secondary metabolites (map01110)

## Comment
- Catalyses the last step in the biosynthesis of rebeccamycin, an indolocarbazole alkaloid produced by the bacterium Lechevalieria aerocolonigenes. The enzyme is able to use a wide variety substrates, tolerating variation on the imide heterocycle, deoxygenation of the sugar moiety, and even indolocarbazole glycoside anomers [1]. The enzyme is a member of the general acid/base-dependent O-methyltransferase family [2].

## Orthologs
- demethylrebeccamycin-D-glucose O-methyltransferase (rebM, K19889)

## History
- EC 2.1.1.164 created 2010

## References
- Zhang C et al. RebG- and RebM-catalyzed indolocarbazole diversification. Chembiochem 7:795-804 (2006) PMID:16575939
- Singh S et al. Structure and mechanism of the rebeccamycin sugar 4'-O-methyltransferase RebM. J Biol Chem 283:22628-36 (2008) PMID:18502766
